Curated chemical-gene interactions, Comparative Toxicogenomics Database (part 18 of 41)
Organism: Mus musculus

- Diethylhexyl Phthalate inhibits the reaction [[Streptozocin co-treated with the compound] results in decreased expression of INS2 mRNA] (PMID 33484791)
- [Streptozocin co-treated with the compound co-treated with Diethylhexyl Phthalate] results in increased expression of INS2 protein (PMID 33484791)
- [Streptozocin co-treated with the compound] results in decreased expression of INS2 mRNA (PMID 33484791)
- [the compound co-treated with Dietary Sucrose] results in decreased expression of INSIG1 mRNA (PMID 28433925)
- [the compound co-treated with Lovastatin] affects the expression of INSIG1 mRNA (PMID 29852127)
- [the compound co-treated with Streptozocin] results in increased expression of INSIG1 mRNA (PMID 33359794)
- [Rosiglitazone co-treated with the compound co-treated with Dietary Sugars] results in decreased expression of INSIG1 mRNA (PMID 28611668)
- [the compound co-treated with Dietary Sucrose] results in decreased expression of INSIG2 mRNA (PMID 28433925)
- [the compound co-treated with ganoderic acid A] affects the expression of INSIG2 mRNA (PMID 29852127)
- [the compound co-treated with Lovastatin] affects the expression of INSIG2 mRNA (PMID 29852127)
- [Quercetin co-treated with the compound] affects the expression of INSIG2 mRNA (PMID 23359794)
- [1-Deoxynojirimycin co-treated with Polysaccharides] inhibits the reaction [[the compound co-treated with Streptozocin] results in increased expression of INSR protein] (PMID 25446853)
- 3,4,3',4'-tetrachlorobiphenyl inhibits the reaction [the compound results in increased expression of INSR mRNA] (PMID 19467301)
- 5,10,15,20-tetrakis(4-sulfonatophenyl)porphyrinato iron(III) chloride inhibits the reaction [the compound results in increased metabolism of INSR protein] (PMID 19682478)
- [decabromobiphenyl ether co-treated with the compound] results in decreased expression of INSR mRNA (PMID 30468867)
- [the compound co-treated with bisphenol S] affects the expression of INSR mRNA (PMID 27241191)
- [the compound co-treated with Streptozocin] results in decreased expression of INSR mRNA (PMID 33359794)
- [the compound co-treated with Streptozocin] results in increased expression of INSR protein (PMID 25446853)
- INSR protein affects the susceptibility to the compound (PMID 34801552)
- [INSR protein affects the susceptibility to the compound] which affects the expression of SCD1 mRNA (PMID 34801552)
- [INSR protein affects the susceptibility to the compound] which affects the susceptibility to Exenatide (PMID 34801552)
- N-(oxo-5,6-dihydrophenanthridin-2-yl)-N,N-dimethylacetamide hydrochloride inhibits the reaction [the compound results in decreased phosphorylation of INSR protein] (PMID 30165350)
- nuciferine inhibits the reaction [the compound results in decreased phosphorylation of INSR protein] (PMID 35755273)
- [Streptozocin co-treated with the compound] results in decreased phosphorylation of INSR protein (PMID 26522834)
- torularhodin inhibits the reaction [the compound results in increased expression of INSR protein] (PMID 36234935)
- [the compound co-treated with Streptozocin] results in decreased expression of INSRR mRNA (PMID 33359794)
- ginsenoside Rh4 inhibits the reaction [[the compound co-treated with Streptozocin] results in decreased expression of INSRR mRNA] (PMID 33359794)
- 3,4,3',4'-tetrachlorobiphenyl inhibits the reaction [the compound results in increased expression of IPMK mRNA] (PMID 19467301)
- Rimonabant inhibits the reaction [the compound results in increased expression of IPO11 mRNA] (PMID 19030233)
- 3,4,3',4'-tetrachlorobiphenyl inhibits the reaction [the compound results in increased expression of IPO5 mRNA] (PMID 19467301)
- Rimonabant inhibits the reaction [the compound results in increased expression of IQGAP1 mRNA] (PMID 19030233)
- 3,4,3',4'-tetrachlorobiphenyl inhibits the reaction [the compound results in increased expression of IQGAP2 mRNA] (PMID 19467301)
- [LEPR gene mutant form results in increased susceptibility to the compound] which results in increased phosphorylation of IRF3 protein (PMID 35235096)
- 5,10,15,20-tetrakis(4-sulfonatophenyl)porphyrinato iron(III) chloride inhibits the reaction [the compound results in increased metabolism of IRS1 protein] (PMID 19682478)
- Chromium inhibits the reaction [the compound results in decreased expression of IRS1 protein] (PMID 20513351)
- [the compound co-treated with ganoderic acid A] affects the expression of IRS1 mRNA (PMID 29852127)
- [the compound co-treated with Lovastatin] affects the expression of IRS1 mRNA (PMID 29852127)
- [the compound co-treated with Streptozocin] results in decreased expression of IRS1 mRNA (PMID 33359794)
- the compound inhibits the reaction [endosulfan sulfate results in increased expression of IRS1 mRNA] (PMID 33070067)
- [Dietary Sugars co-treated with the compound co-treated with Streptozocin] results in decreased phosphorylation of IRS1 protein (PMID 31743741)
- Diethylhexyl Phthalate promotes the reaction [the compound results in decreased expression of IRS1 mRNA] (PMID 34303773)
- Diethylhexyl Phthalate promotes the reaction [[Streptozocin co-treated with the compound] results in increased phosphorylation of IRS1 protein] (PMID 33484791)
- ginsenoside Rh4 inhibits the reaction [[the compound co-treated with Streptozocin] results in decreased expression of IRS1 mRNA] (PMID 33359794)
- Metformin promotes the reaction [[Dietary Sugars co-treated with the compound co-treated with Streptozocin] results in decreased phosphorylation of IRS1 protein] (PMID 31743741)
- naringin inhibits the reaction [the compound results in decreased phosphorylation of IRS1 protein] (PMID 22198281)
- perilla seed oil inhibits the reaction [[Dietary Sugars co-treated with the compound co-treated with Streptozocin] results in decreased phosphorylation of IRS1 protein] (PMID 31743741)
- Sodium Selenite promotes the reaction [[Streptozocin co-treated with the compound] affects the phosphorylation of IRS1 protein] (PMID 26522834)
- [Streptozocin co-treated with the compound] affects the phosphorylation of IRS1 protein (PMID 26522834)
- [Streptozocin co-treated with the compound] results in increased phosphorylation of IRS1 protein (PMID 33484791)
- AM 251 inhibits the reaction [the compound results in decreased phosphorylation of IRS2 protein] (PMID 26847930)
- [the compound co-treated with Dietary Sucrose] results in decreased expression of IRS2 mRNA (PMID 28433925)
- [the compound co-treated with ganoderic acid A] affects the expression of IRS2 mRNA (PMID 29852127)
- [the compound co-treated with Lovastatin] affects the expression of IRS2 mRNA (PMID 29852127)
- Metformin inhibits the reaction [the compound results in decreased expression of IRS2 protein] (PMID 36592823)
- qidan inhibits the reaction [the compound results in decreased expression of IRS2 protein] (PMID 36592823)
- 3,4,3',4'-tetrachlorobiphenyl inhibits the reaction [the compound results in increased expression of ISY1 mRNA] (PMID 19467301)
- Diethylhexyl Phthalate inhibits the reaction [[Streptozocin co-treated with the compound] results in increased expression of ISYNA1 mRNA] (PMID 33484791)
- [Streptozocin co-treated with the compound] results in increased expression of ISYNA1 mRNA (PMID 33484791)
- 3,4,3',4'-tetrachlorobiphenyl inhibits the reaction [the compound results in increased expression of ITGA4 mRNA] (PMID 19467301)
- [Diethylhexyl Phthalate co-treated with the compound] results in increased expression of ITGAM mRNA (PMID 34303773)
- [Methionine deficiency co-treated with Choline deficiency co-treated with the compound] results in increased expression of ITGAM mRNA (PMID 31678261)
- Smoke affects the reaction [[Methionine deficiency co-treated with Choline deficiency co-treated with the compound] results in increased expression of ITGAM mRNA] (PMID 31678261)
- Rimonabant inhibits the reaction [the compound results in increased expression of ITGAV mRNA] (PMID 19030233)
- [bisphenol A co-treated with the compound] results in increased expression of ITGAX mRNA (PMID 34749877)
- bisphenol A promotes the reaction [the compound results in increased expression of ITGAX mRNA] (PMID 33265944)
- gingerenone A inhibits the reaction [the compound results in increased expression of ITGAX mRNA] (PMID 28556482)
- Quercetin inhibits the reaction [the compound results in increased expression of ITGAX mRNA] (PMID 24465016)
- Rimonabant inhibits the reaction [the compound results in increased expression of ITGB1 mRNA] (PMID 19030233)
- 3,4,3',4'-tetrachlorobiphenyl inhibits the reaction [the compound results in increased expression of ITIH4 mRNA] (PMID 19467301)
- [caffeic acid phenethyl ester co-treated with the compound] results in decreased expression of ITPR1 mRNA (PMID 28223344)
- GW 4064 inhibits the reaction [[caffeic acid phenethyl ester co-treated with the compound] results in decreased expression of ITPR1 mRNA] (PMID 28223344)
- [N-palmitoylsphingosine co-treated with the compound] results in increased expression of ITPR1 mRNA (PMID 28223344)
- NR1H4 protein affects the reaction [[caffeic acid phenethyl ester co-treated with the compound] results in decreased expression of ITPR1 mRNA] (PMID 28223344)
- ursodoxicoltaurine inhibits the reaction [[N-palmitoylsphingosine co-treated with the compound] results in increased expression of ITPR1 mRNA] (PMID 28223344)
- [caffeic acid phenethyl ester co-treated with the compound] results in decreased expression of ITPR2 mRNA (PMID 28223344)
- [N-palmitoylsphingosine co-treated with the compound] results in increased expression of ITPR2 mRNA (PMID 28223344)
- NR1H4 protein affects the reaction [[caffeic acid phenethyl ester co-treated with the compound] results in decreased expression of ITPR2 mRNA] (PMID 28223344)
- Rimonabant inhibits the reaction [the compound results in increased expression of ITPR2 mRNA] (PMID 19030233)
- ursodoxicoltaurine inhibits the reaction [[N-palmitoylsphingosine co-treated with the compound] results in increased expression of ITPR2 mRNA] (PMID 28223344)
- 3,4,3',4'-tetrachlorobiphenyl inhibits the reaction [the compound results in increased expression of ITPRIPL1 mRNA] (PMID 19467301)
- 3,4,3',4'-tetrachlorobiphenyl inhibits the reaction [the compound results in increased expression of IVNS1ABP mRNA] (PMID 19467301)
- Rimonabant inhibits the reaction [the compound results in increased expression of IVNS1ABP mRNA] (PMID 19030233)
- the compound promotes the reaction [Cadmium results in decreased expression of IZUMO3 mRNA] (PMID 36084736)
- bardoxolone methyl inhibits the reaction [the compound results in decreased phosphorylation of JAK2 protein] (PMID 27417254)
- [Cadmium co-treated with the compound] results in increased phosphorylation of JAK2 protein (PMID 34998821)
- lactucin affects the reaction [the compound affects the phosphorylation of JAK2 protein] (PMID 32023857)
- Resveratrol inhibits the reaction [the compound results in increased phosphorylation of JAK2 protein] (PMID 31881177)
- 3,4,3',4'-tetrachlorobiphenyl inhibits the reaction [the compound results in increased expression of JAM3 mRNA] (PMID 19467301)
- [propiconazole affects the susceptibility to the compound] which affects the expression of JAZF1 mRNA (PMID 39718591)
- [the compound co-treated with sodium arsenite] results in decreased expression of JUN mRNA (PMID 28283972)
- [Diethylnitrosamine co-treated with the compound] affects the expression of JUN mRNA (PMID 30826251)
- fenugreek seed meal inhibits the reaction [the compound results in increased phosphorylation of JUN protein] (PMID 32768577)
- [the compound co-treated with Streptozocin] results in increased expression of KCNAB3 mRNA (PMID 33359794)
- ginsenoside Rh4 affects the reaction [[the compound co-treated with Streptozocin] results in increased expression of KCNAB3 mRNA] (PMID 33359794)
- raspberry ketone inhibits the reaction [the compound results in increased expression of KCNC3 mRNA] (PMID 36460224)
- [the compound co-treated with Streptozocin] results in increased expression of KCNH1 mRNA (PMID 33359794)
- ginsenoside Rh4 inhibits the reaction [[the compound co-treated with Streptozocin] results in increased expression of KCNH1 mRNA] (PMID 33359794)
- 3,4,3',4'-tetrachlorobiphenyl inhibits the reaction [the compound results in increased expression of KCNK5 mRNA] (PMID 19467301)
- KCNMA1 gene mutant form results in decreased susceptibility to the compound (PMID 27605626)
- 3,4,3',4'-tetrachlorobiphenyl inhibits the reaction [the compound results in increased expression of KCNN2 mRNA] (PMID 19467301)
- [Streptozocin co-treated with the compound co-treated with Diethylhexyl Phthalate] results in increased expression of KCNT1 mRNA (PMID 33484791)
- [the compound co-treated with Dietary Sucrose] results in decreased expression of KCP protein (PMID 39910959)
- [the compound co-treated with Dietary Sucrose co-treated with 9,10-Dimethyl-1,2-benzanthracene] results in decreased expression of KCTD12 protein (PMID 39910959)
- Curcumin inhibits the reaction [the compound results in increased expression of KDR mRNA] (PMID 19297423)
- [the compound co-treated with Streptozocin] results in increased expression of KDR protein (PMID 27097221)
- Rosuvastatin Calcium inhibits the reaction [[the compound co-treated with Streptozocin] results in increased expression of KDR protein] (PMID 27097221)
- sarpogrelate inhibits the reaction [[the compound co-treated with Streptozocin] results in increased expression of KDR protein] (PMID 27097221)
- Escin inhibits the reaction [the compound results in increased expression of KEAP1 protein] (PMID 36905866)
- NFE2L2 protein affects the reaction [Escin inhibits the reaction [the compound results in increased expression of KEAP1 protein]] (PMID 36905866)
- scutellarin inhibits the reaction [[Streptozocin co-treated with the compound] results in increased expression of KEAP1 mRNA] (PMID 34610774)
- scutellarin inhibits the reaction [[Streptozocin co-treated with the compound] results in increased expression of KEAP1 protein] (PMID 34610774)
- [Streptozocin co-treated with the compound] results in increased expression of KEAP1 mRNA (PMID 34610774)
- [Streptozocin co-treated with the compound] results in increased expression of KEAP1 protein (PMID 34610774)
- Diethylhexyl Phthalate inhibits the reaction [[Streptozocin co-treated with the compound] results in increased expression of KEL mRNA] (PMID 33484791)
- [Streptozocin co-treated with the compound] results in increased expression of KEL mRNA (PMID 33484791)
- [the compound co-treated with Dietary Sucrose] results in decreased expression of KIF4 protein (PMID 39910959)
- Rimonabant inhibits the reaction [the compound results in increased expression of KIF5B mRNA] (PMID 19030233)
- 3,4,3',4'-tetrachlorobiphenyl inhibits the reaction [the compound results in increased expression of KLF1 mRNA] (PMID 19467301)
- 3,4,3',4'-tetrachlorobiphenyl inhibits the reaction [the compound results in increased expression of KLF13 mRNA] (PMID 19467301)
- [the compound co-treated with Streptozocin] results in decreased expression of KLF15 protein (PMID 34310909)
- KLF15 gene mutant form promotes the reaction [[the compound co-treated with Streptozocin] results in increased expression of TGFB1 protein] (PMID 34310909)
- KLF15 gene mutant form results in increased susceptibility to [the compound co-treated with Streptozocin] (PMID 34310909)
- [the compound co-treated with Resveratrol] results in increased expression of KLF2 mRNA (PMID 29197120)
- Rimonabant inhibits the reaction [the compound results in decreased expression of KLF4 mRNA] (PMID 30910812)
- Rimonabant inhibits the reaction [the compound results in increased expression of KLF6 mRNA] (PMID 19030233)
- 3,4,3',4'-tetrachlorobiphenyl inhibits the reaction [the compound results in increased expression of KLHL11 mRNA] (PMID 19467301)
- Rimonabant inhibits the reaction [the compound results in increased expression of KLHL9 mRNA] (PMID 19030233)
- [Streptozocin co-treated with the compound] results in decreased expression of KLK1B4 mRNA (PMID 29127188)
- 3,4,3',4'-tetrachlorobiphenyl inhibits the reaction [the compound results in increased expression of KNG1 mRNA] (PMID 19467301)
- [the compound co-treated with Dietary Sucrose] results in decreased expression of KNG1 protein (PMID 39910959)
- Rimonabant inhibits the reaction [the compound results in increased expression of KPNA3 mRNA] (PMID 19030233)
- Rimonabant inhibits the reaction [the compound results in increased expression of KPNB1 mRNA] (PMID 19030233)
- [the compound co-treated with Dietary Sucrose co-treated with 9,10-Dimethyl-1,2-benzanthracene] results in decreased expression of KRT18 protein (PMID 39910959)
- [the compound co-treated with obeticholic acid] results in decreased expression of KRT18 mRNA (PMID 35267068)
- [the compound co-treated with PX-102] results in decreased expression of KRT18 mRNA (PMID 35267068)
- [the compound co-treated with perfluoro-n-nonanoic acid] results in increased expression of KRT23 mRNA (PMID 33483757)
- [the compound co-treated with perfluorooctane sulfonic acid] results in increased expression of KRT23 mRNA (PMID 33483757)
- 3,4,3',4'-tetrachlorobiphenyl inhibits the reaction [the compound results in increased expression of KRT5 mRNA] (PMID 19467301)
- [the compound co-treated with Dietary Sucrose co-treated with 9,10-Dimethyl-1,2-benzanthracene] results in decreased expression of KRT8 protein (PMID 39910959)
- [the compound co-treated with Dietary Sucrose] results in decreased expression of KTN1 protein (PMID 39910959)
- [the compound co-treated with Dietary Sucrose] results in decreased expression of LACTB2 protein (PMID 39910959)
- nuciferine inhibits the reaction [the compound results in decreased expression of LAMP1 mRNA] (PMID 35755273)
- nuciferine inhibits the reaction [the compound results in decreased expression of LAMP1 protein] (PMID 35755273)
- [sodium arsenite co-treated with the compound] results in increased expression of LAMP1 mRNA (PMID 30097599)
- [the compound co-treated with Dietary Sucrose] results in decreased expression of LAMP2 protein (PMID 39910959)
- Rimonabant inhibits the reaction [the compound results in increased expression of LAMP2 mRNA] (PMID 19030233)
- Rimonabant inhibits the reaction [the compound results in increased expression of LARGE1 mRNA] (PMID 19030233)
- [Vinyl Chloride co-treated with the compound co-treated with Dietary Carbohydrates] results in decreased expression of LARP1 mRNA (PMID 37061008)
- Diethylhexyl Phthalate promotes the reaction [[Streptozocin co-treated with the compound] results in decreased expression of LCAT protein] (PMID 33484791)
- [Streptozocin co-treated with the compound] results in decreased expression of LCAT protein (PMID 33484791)
- [the compound co-treated with Choline deficiency] results in increased expression of LCN2 mRNA (PMID 29246445)
- [the compound co-treated with perfluoro-n-nonanoic acid] results in decreased expression of LCN2 mRNA (PMID 33483757)
- [the compound co-treated with perfluorooctane sulfonic acid] results in decreased expression of LCN2 mRNA (PMID 33483757)
- the compound promotes the reaction [Lead results in increased expression of LCN2 mRNA] (PMID 34742682)
- Diethylhexyl Phthalate inhibits the reaction [[Streptozocin co-treated with the compound] results in increased expression of LCN2 mRNA] (PMID 33484791)
- Lead promotes the reaction [the compound results in increased expression of LCN2 mRNA] (PMID 34742682)
- [Methionine deficiency co-treated with Choline deficiency co-treated with the compound] promotes the reaction [cyanoginosin LR results in increased expression of LCN2 protein] (PMID 34416350)
- [Methionine deficiency co-treated with Choline deficiency co-treated with the compound] results in increased expression of LCN2 protein (PMID 34416350)
- NEIL1 affects the reaction [the compound results in increased expression of LCN2 mRNA] (PMID 21285402)
- NLRP3 protein affects the reaction [[Methionine deficiency co-treated with Choline deficiency co-treated with the compound] promotes the reaction [cyanoginosin LR results in increased expression of LCN2 protein]] (PMID 34416350)
- PANX1 gene mutant form inhibits the reaction [[the compound co-treated with Choline deficiency] results in increased expression of LCN2 mRNA] (PMID 29246445)
- [Streptozocin co-treated with the compound] results in increased expression of LCN2 mRNA (PMID 33484791)
- Anticholesteremic Agents inhibits the reaction [[the compound co-treated with Dietary Sucrose] results in decreased expression of LDLR mRNA] (PMID 28275691)
- argatroban inhibits the reaction [[LDLR gene mutant form results in increased susceptibility to the compound] which results in increased abundance of Cholesterol] (PMID 22841818)
- argatroban inhibits the reaction [[LDLR gene mutant form results in increased susceptibility to the compound] which results in increased abundance of Triglycerides] (PMID 22841818)
- aucubin affects the reaction [[LDLR protein affects the susceptibility to the compound] which affects the expression of STING1 protein] (PMID 36108984)
- aucubin affects the reaction [[LDLR protein affects the susceptibility to the compound] which affects the expression of TNF mRNA] (PMID 36108984)
- aucubin affects the reaction [[LDLR protein affects the susceptibility to the compound] which affects the expression of TNF protein] (PMID 36108984)
- [the compound co-treated with Dietary Sucrose] results in decreased expression of LDLR mRNA (PMID 28275691)
- [the compound co-treated with ganoderic acid A] affects the expression of LDLR mRNA (PMID 29852127)
- [the compound co-treated with Lovastatin] affects the expression of LDLR mRNA (PMID 29852127)
- [the compound co-treated with Streptozocin] results in decreased expression of LDLR mRNA (PMID 33359794)
- ginsenoside Rh4 inhibits the reaction [[the compound co-treated with Streptozocin] results in decreased expression of LDLR mRNA] (PMID 33359794)
- LDLR gene mutant form results in increased susceptibility to the compound (PMID 22841818, 24651677)
- [LDLR gene mutant form results in increased susceptibility to the compound] which results in increased abundance of Cholesterol (PMID 22841818)
- [LDLR gene mutant form results in increased susceptibility to the compound] which results in increased abundance of Triglycerides (PMID 22841818)
- [LDLR gene mutant form results in increased susceptibility to the compound] which results in increased expression of TRP53 protein (PMID 24651677)
- LDLR protein affects the susceptibility to the compound (PMID 22659316, 36108984)
- [LDLR protein affects the susceptibility to the compound] which affects the expression of STING1 protein (PMID 36108984)
- [LDLR protein affects the susceptibility to the compound] which affects the expression of TNF mRNA (PMID 36108984)
- [LDLR protein affects the susceptibility to the compound] which affects the expression of TNF protein (PMID 36108984)
- Tobacco Smoke Pollution promotes the reaction [LDLR protein affects the susceptibility to the compound] (PMID 22659316)
- [Tobacco Smoke Pollution promotes the reaction [LDLR protein affects the susceptibility to the compound]] which results in increased abundance of Cholesterol (PMID 22659316)
- [the compound co-treated with Dietary Sucrose] results in decreased expression of LDLRAD3 mRNA (PMID 28433925)
- 3,4,3',4'-tetrachlorobiphenyl inhibits the reaction [the compound results in increased expression of LECT2 mRNA] (PMID 19467301)
- [oxybenzone co-treated with the compound analog co-treated with the compound] results in decreased expression of LEF1 mRNA (PMID 38387520)
- 2,4,5,2',4',5'-hexachlorobiphenyl promotes the reaction [the compound results in increased expression of LEP protein] (PMID 23618531)
- [2,4-Dinitrophenol co-treated with the compound] affects the expression of LEP mRNA (PMID 24872412)
- 3-N-1(spermine)-7, 24-dihydroxy-5-cholestane 24-sulfate inhibits the reaction [the compound results in increased expression of LEP protein] (PMID 20075852)
- 4-(4-fluorophenyl)sulfonyl-5-methylthio-2-phenyloxazole analog inhibits the reaction [the compound results in increased expression of LEP protein] (PMID 29650965)
- 5-chloro-1-(4-chlorobenzyl)-3-(phenylthio)indole-2-carboxylic acid inhibits the reaction [the compound results in increased expression of LEP mRNA] (PMID 12554792)
- 5-chloro-1-(4-chlorobenzyl)-3-(phenylthio)indole-2-carboxylic acid inhibits the reaction [the compound results in increased expression of LEP protein] (PMID 12554792)
- aza-(6)-gingerol inhibits the reaction [the compound results in increased expression of LEP mRNA] (PMID 21851089)
- aza-(6)-gingerol inhibits the reaction [the compound results in increased expression of LEP protein] (PMID 21851089)
- [azoxystrobin co-treated with the compound] affects the expression of LEP protein (PMID 24726979)
- bardoxolone methyl inhibits the reaction [the compound results in decreased susceptibility to LEP protein] (PMID 27417254)
- bardoxolone methyl inhibits the reaction [the compound results in increased expression of LEP protein] (PMID 27417254)
- bisphenol A promotes the reaction [the compound results in increased expression of LEP protein] (PMID 23493373, 33254826, 33265944)
- bisphenol S affects the reaction [the compound results in increased expression of LEP protein] (PMID 27241191)
- bromodichloromethane promotes the reaction [the compound results in increased expression of LEP mRNA] (PMID 23438451)
- Cannabidiol analog inhibits the reaction [the compound results in increased expression of LEP protein] (PMID 30382123)
- [the compound affects the susceptibility to Tetrachlorodibenzodioxin] which results in decreased expression of LEP protein (PMID 28774668)
- [the compound co-treated with Choline deficiency] results in increased expression of LEP protein (PMID 29246445)
- [the compound co-treated with di-n-butyltin] results in increased expression of LEP protein (PMID 29787037)
- [the compound co-treated with ganoderic acid A] affects the expression of LEP mRNA (PMID 29852127)
- [the compound co-treated with LEP protein] results in increased chemical synthesis of glyceryl 2-arachidonate (PMID 27071101)
- [the compound co-treated with Resveratrol] results in increased expression of LEP mRNA (PMID 29197120)
- [the compound co-treated with Streptozocin] results in increased expression of and results in increased secretion of LEP protein (PMID 29988851)
- [the compound co-treated with tributyltin] results in increased expression of LEP protein (PMID 29787037)
- the compound inhibits the reaction [LEP protein results in decreased abundance of anandamide] (PMID 29967158)
- the compound inhibits the reaction [LEP protein results in increased phosphorylation of STAT3 protein] (PMID 22276206)
- the compound promotes the reaction [imidacloprid results in increased secretion of LEP protein] (PMID 27960282)
- [Diethylhexyl Phthalate co-treated with the compound] results in increased expression of LEP protein (PMID 34303773)
- Diethylstilbestrol inhibits the reaction [the compound results in increased expression of LEP protein] (PMID 23493373)
- diphtheria toxin fragment A promotes the reaction [the compound results in increased expression of LEP protein] (PMID 7489415)
- endosulfan sulfate inhibits the reaction [the compound results in increased expression of LEP protein] (PMID 33070067)
- gingerol inhibits the reaction [the compound results in increased expression of LEP mRNA] (PMID 21851089)
- gingerol inhibits the reaction [the compound results in increased expression of LEP protein] (PMID 21851089)
- Glucagon analog inhibits the reaction [[the compound co-treated with Streptozocin] results in increased expression of and results in increased secretion of LEP protein] (PMID 29988851)
- imidacloprid promotes the reaction [the compound results in increased secretion of LEP protein] (PMID 27960282)
- LEP protein affects the reaction [[the compound co-treated with bromodichloromethane] affects the localization of NCF2 protein] (PMID 23438451)
- LEP protein results in decreased susceptibility to [the compound co-treated with bromodichloromethane] (PMID 23438451)
- [MAPK8 protein affects the susceptibility to the compound] which affects the expression of LEP protein (PMID 32780722)
- naringin inhibits the reaction [the compound results in increased expression of LEP protein] (PMID 22198281)
- omaveloxolone analog promotes the reaction [[Streptozocin co-treated with the compound] results in decreased expression of LEP protein] (PMID 32410268)
- Orlistat inhibits the reaction [the compound results in increased expression of LEP protein] (PMID 21332399)
- PANX1 gene mutant form inhibits the reaction [[the compound co-treated with Choline deficiency] results in increased expression of LEP protein] (PMID 29246445)
- Particulate Matter promotes the reaction [the compound results in increased expression of LEP mRNA] (PMID 27128347)
- Plant Extracts inhibits the reaction [the compound results in increased expression of LEP mRNA] (PMID 20132043)
- Quercetin inhibits the reaction [the compound results in increased expression of LEP protein] (PMID 24465016)
- Resveratrol inhibits the reaction [the compound results in increased expression of LEP mRNA] (PMID 31881177)
- Resveratrol inhibits the reaction [the compound results in increased expression of LEP protein] (PMID 31881177)

Compound: Dietary Fats (MeSH D004041)
